Avermectin A1b aglycone (cpd08761) in ModelSEED biochemistry

formula C34H48O8, charge 0, mass 584.0; SMILES CO[C@@H]1C(C)=C[C@H]2C(=O)O[C@H]3C[C@@H](C/C=C(\C)[C@@H](O)[C@@H](C)/C=C/C=C4\CO[C@H]1[C@@]42O)O[C@@]1(C=C[C@H](C)[C@@H](C(C)C)O1)C3; InChIKey CMVQGLOOVJQBJX-JZSZVTLOSA-N

KEGG C11964

Formed in:
- S-Adenosyl-L-methionine + Avermectin B1b aglycone <=> S-Adenosyl-homocysteine + H+ + Avermectin A1b aglycone (rxn04340, EC 2.1.1.-)
Consumed in:
- dTDP-L-oleandrose + Avermectin A1b aglycone <=> H+ + dTDP + Avermectin A1b monosaccharide (rxn04359, EC 2.4.1.-)